MNXR129913: reaction in the MetaNetX namespace

Reaction: 2-Aminobenzoyl-KLR (MNXM162274) + NSKQ-N-(2,4-dinitrophenyl)ethylenediamine (MNXM168710) = 2-Aminobenzoyl-KLRNSKQ-N-(2,4-dinitrophenyl)ethylenediamine (MNXM165767) + H2O (WATER)
Not balanced or not checked.
Compounds:
- 2-Aminobenzoyl-KLR (MNXM162274; sabiorkM:25697)
- NSKQ-N-(2,4-dinitrophenyl)ethylenediamine (MNXM168710; sabiorkM:25665)
- 2-Aminobenzoyl-KLRNSKQ-N-(2,4-dinitrophenyl)ethylenediamine (MNXM165767; sabiorkM:25613)
- H2O (WATER; mnx:WATER), H2O, charge 0, SMILES [H]O[H]
EC numbers: 3.4.21

The same reaction in each source database:
- SABIO-RK 10647: H2O + 2-Aminobenzoyl-KLRNSKQ-N-(2,4-dinitrophenyl)ethylenediamine = NSKQ-N-(2,4-dinitrophenyl)ethylenediamine + 2-Aminobenzoyl-KLR
